Organism: Nicotiana tabacum (Common tobacco)

Sub-pathway: L-methionine from S-methyl-5-thio-alpha-D-ribose 1-phosphate
Step 1 of 6: Methylthioribose-1-phosphate isomerase, gene CIG2, UniProt Q948X8, EC 5.3.1.23
  5-(methylsulfanyl)-alpha-D-ribose 1-phosphate = 5-(methylsulfanyl)-D-ribulose 1-phosphate [RHEA:19989]
  Location: Cytoplasm. Nucleus
  Evidence for the pathway: by sequence model

Pathway: L-methionine biosynthesis via salvage pathway (amino-acid biosynthesis) in Nicotiana tabacum (Common tobacco).
